MNXR97929: Endomannosidase (m6masnC-producing), Golgi apparatus

Reaction: alpha-D-glucosyl-(1->3)-beta-D-mannose + (alpha-D-mannosyl)6-beta-D-mannosyl-diacetylchitobiosyl-L-asparagine (protein) = Glucosyl-(alpha-D-mannosyl)7-beta-D-mannosyl-diacetylchitobiosyl-L-asparagine, isoform C (protein) + H2O
Not balanced or not checked.
Compounds:
- alpha-D-glucosyl-(1->3)-beta-D-mannose (MNXM1105839; chebi:27554), C12H22O11, charge 0, SMILES OC[C@H]1O[C@H](O[C@@H]2[C@H](O)[C@H](O)O[C@H](CO)[C@H]2O)[C@H](O)[C@@H](O)[C@@H]1O
- (alpha-D-mannosyl)6-beta-D-mannosyl-diacetylchitobiosyl-L-asparagine (protein) (MNXM6537; biggM:m6masnC)
- Glucosyl-(alpha-D-mannosyl)7-beta-D-mannosyl-diacetylchitobiosyl-L-asparagine, isoform C (protein) (MNXM7385; biggM:g1m7masnC)
- H2O (WATER; mnx:WATER), H2O, charge 0, SMILES [H]O[H]

The same reaction in each source database:
- BiGG ENMAN4g (Endomannosidase (m6masnC-producing), Golgi apparatus): Glucose-1,3-mannose oligosaccharide + (alpha-D-mannosyl)6-beta-D-mannosyl-diacetylchitobiosyl-L-asparagine (protein) = H2O H2O + Glucosyl-(alpha-D-mannosyl)7-beta-D-mannosyl-diacetylchitobiosyl-L-asparagine, isoform C (protein)
